cyclohexyl carbamic acid 3'-carbamoylbiphenyl-3-yl ester
Danio rerio, Comparative Toxicogenomics Database, MeSH C500528

Effects on cell and tissue processes:
- cyclohexyl carbamic acid 3'-carbamoylbiphenyl-3-yl ester inhibits the reaction [beta-N-methylamino-L-alanine affects regulation of heart rate], in Embryo, Nonmammalian (PMID 27404450)
